3',3'-c-di-GMP + 2 H2O = 2 GMP + 2 H(+)
Rhea reaction RHEA:52928

Left side:
- 3',3'-c-di-GMP [c-di-GMP(2−)]: CHEBI:58805; formula C20H22N10O14P2, charge -2; SMILES Nc1nc2c(ncn2[C@@H]2O[C@@H]3COP(=O)([O-])O[C@H]4[C@@H](O)[C@H](n5cnc6c(=O)[nH]c(N)nc65)O[C@@H]4COP(=O)([O-])O[C@H]3[C@H]2O)c(=O)[nH]1
- 2 x H2O [water]: CHEBI:15377; formula H2O, charge 0; SMILES O
Right side:
- 2 x GMP [guanosine 5'-monophosphate(2−)]: CHEBI:58115; formula C10H12N5O8P, charge -2; SMILES Nc1nc2c(ncn2[C@@H]2O[C@H](COP(=O)([O-])[O-])[C@@H](O)[C@H]2O)c(=O)[nH]1
- 2 x H(+) [hydron]: CHEBI:15378; formula H, charge 1; SMILES [H+]
Reaction SMILES (left to right): NC1=NC2=C(/N=C\N2[C@@H]2O[C@@H]3COP(=O)([O-])O[C@H]4[C@@H](O)[C@H](N5/C=N\C6=C5N=C(N)NC6=O)O[C@@H]4COP(=O)([O-])O[C@H]3[C@H]2O)C(=O)N1.[H]O[H].[H]O[H]>>NC1=NC2=C(N=CN2[C@@H]2O[C@H](COP(=O)([O-])[O-])[C@@H](O)[C@H]2O)C(=O)N1.NC1=NC2=C(N=CN2[C@@H]2O[C@H](COP(=O)([O-])[O-])[C@@H](O)[C@H]2O)C(=O)N1.[H+].[H+]
Status: approved, chemically balanced.

Enzymes curated in Swiss-Prot (7 proteins, 5 organisms):
- Borreliella burgdorferi (strain ATCC 35210 / DSM 4680 / CIP 102532 / B31) (Borrelia burgdorferi): PdeB, Cyclic di-GMP phosphodiesterase PdeB (O50161; experimental; PMID:21670168)
- Pseudomonas aeruginosa (strain ATCC 15692 / DSM 22644 / CIP 104116 / JCM 14847 / LMG 12228 / 1C / PRS 101 / PAO1): PA4781, Cyclic di-GMP phosphodiesterase PA4781 (Q9HV27; experimental; PMID:24066157); PA4108, Cyclic di-GMP phosphodiesterase PA4108 (Q9HWS0; experimental; PMID:24066157)
- Thermotoga maritima (strain ATCC 43589 / DSM 3109 / JCM 10099 / NBRC 100826 / MSB8): TM_0186, Cyclic di-GMP phosphodiesterase TM_0186 (Q9WY30; experimental; PMID:26786892)
- Vibrio cholerae serotype O1 (strain ATCC 39315 / El Tor Inaba N16961): VC_1348, Probable cyclic di-GMP phosphodiesterase VC_1348 (Q9KSB1; by similarity); VC_1295, Cyclic di-GMP phosphodiesterase VC_1295 (Q9KSG1; experimental; PMID:25343965)
- Xanthomonas campestris pv. campestris (strain 8004): rpfG, Cyclic di-GMP phosphodiesterase response regulator RpfG (Q4UU85; by similarity)

Literature: PMID:26786892, PMID:28106876, PMID:16611728, PMID:25343965, PMID:28031279, PMID:21670168, PMID:24066157
